Candidate Homo sapiens genes, from OCR of the figure and alias matching: KLF4, TUSC7, TLR4, TRIL, XIST, BDNF-AS, MAP2K4, TCTN2, SNHG16, SOX2-OT
Candidate Mus musculus genes, from OCR of the figure and alias matching: Klf4, Tlr4, Tril, Xist, Map2k4, Tctn2, Snhg16, Sox2ot

Caption: The probable mechanisms of the effects produced by lncRNAs on SCI. There are several lncRNAs that have been reported to play different roles mainly in the process of neuroinflammation, neuronal apoptosis, and oxidative stress following SCI. Firstly, lncRNA SNHG5 was demonstrated to increase the viability of microglia and astrocytes via upregulating KLF4. lncRNA MALAT1 overexpression could cause the activation of IKKβ/NF-κB signaling pathway via the modulation of a miR-199b and increased proinflammatory cytokines. Overexpression of lncRNA TUSC7 could inhibit microglial activation and the expression of inflammatory factors in microglia cells by regulating PPAR-γ through miR-449a. Downregulation of lncRNA TUG1 inhibited TLR4 signaling pathway-mediated inflammatory damage via suppressing TRIL expression. Secondly, downregulation of lncRNA XIST contributed to the limiting neuronal apoptosis via as a sponge for miR-494 which ultimately regulated PTEN/PI3K/AKT signaling pathway. Knockdown of lncRNA BDNF-AS was identified to suppress neuronal cell apoptosis by sponging miR-130b-5p and targeting gene PRDM5. Overexpression of lncRNA Map2k4 and lncRNA TCTN2 could reduce apoptosis after SCI by regulating a miR-199a/FGF1 pathway and enhancing cell autophagy, respectively. Thirdly, overexpressed lncRNA SNHG16 could alleviate H2O2-induced cell injury by mediating miR-423-5p in PC-12 cells. Suppression of lncRNA ANRIL might aggravate H2O2-induced injury in PC-12 cells by targeting miR-125a. However, downregulation of lncRNA Sox2ot might relieve H2O2 injury in PC-12 cells via regulating the miR-21-myeloid cell leukemia-1 isoform2 axis.
Paper: The Emerging Role of lncRNAs in Spinal Cord Injury. Fei Wang, et al. Biomed Res Int. 2019;2019:3467121. PMC6815541, F1
Pathway figure: Probable mechanisms of the effects produced by lncRNAs on SCI
